Reaction: C-9 Reduced nonaketamide <=> Nonaketamide monocyclic intermediate + 2 H2O
KEGG reaction R09187

Equation
C-9 Reduced nonaketamide <=> Nonaketamide monocyclic intermediate + 2 H2O

Compounds
  H2O (C00001, H2O)
  C-9 Reduced nonaketamide (C12442, C19H22NO10SR)
  Nonaketamide monocyclic intermediate (C18293, C19H18NO8SR)

Substrate-product pairs
  C-9 Reduced nonaketamide / Nonaketamide monocyclic intermediate (RC02458)

Pathways
  Tetracycline biosynthesis (map00253)
  Biosynthesis of type II polyketide backbone (map01056)
  Metabolic pathways (map01100)
  Biosynthesis of secondary metabolites (map01110)

Modules
  Type II polyketide backbone biosynthesis, acyl-CoA + malonyl-CoA => polyketide (M00778)

Enzymes
  (EC 4.2.1.-)

Orthologs
  bifunctional cyclase/aromatase (oxyK, K14249)

Comment
  bifunctional cyclase/aromatase, OxyK (otcD1)
